Glycogen biosynthesis in Cupriavidus pinatubonensis (strain JMP 134 / LMG 1197) (Cupriavidus necator (strain JMP 134))

Class: Glycan biosynthesis

Member: 1,4-alpha-glucan branching enzyme GlgB, gene glgB (Reut_B4229), UniProt Q46TF2, EC 2.4.1.18
  Transfers a segment of a (1->4)-alpha-D-glucan chain to a primary hydroxy group in a similar glucan chain.
  Function: Catalyzes the formation of the alpha-1,6-glucosidic linkages in glycogen by scission of a 1,4-alpha-linked oligosaccharide from growing alpha-1,4-glucan chains and the subsequent attachment of the oligosaccharide to the alpha-1,6 position.
  Evidence for the pathway: by sequence model
